List of genes involved in the complement and coagulation cascades pathway generated by KEGG of the differently expressed genes between C
Transcriptomic analysis reveals the key immune-related signalling pathways of Sebastiscus marmoratus in response to infection with the parasitic ciliate Cryptocaryon irritans. Fei Yin, et al. Parasit Vectors. 2017;10:576. PMC5697091, F10

List of genes involved in the complement and coagulation cascades pathway generated by KEGG of the differently expressed genes between C. irritans-infected and non-infected S. marmoratus, 72 h (group D) and 96 h (group E) post-challenge and uninfected fish were sampled as control (group A). c group D vs group A; d group E vs group A. Red indicates significantly increased expression; green indicates significantly decreased expression; and pink indicates unchanged expression. Blue denotes genes that were not identified in the expression profile analysis

Possible Homo sapiens genes, matched automatically to the figure's text: F12, C3, F3, F11, VWF, F8, TFPI, F10, A2M, CS, C5, CR2, C6, CPB2, C9, F2, C7
